A drug

Properties:
- Formula: C36H50O6
- Exact mass: 578.3607
- Mol weight: 578.78

Efficacy:
- Anti-inflammatory, Antirheumatic, Glucocorticoid receptor agonist

Targets:
- NR3C1 (GR)

Pathways of the targets:
- Neuroactive ligand-receptor interaction (hsa04080)

Class:
- Anti-inflammatory
- DG01955  Corticosteroid
- DG02068  Glucocorticoid

Name of this drug: Prednisolone farnesylate (JAN)
KEGG drug D01998
Also called: PNF 21; Farnerate (TN)

Classification:
- Anatomical Therapeutic Chemical (ATC) classification > A ALIMENTARY TRACT AND METABOLISM > A01 STOMATOLOGICAL PREPARATIONS > A01A STOMATOLOGICAL PREPARATIONS > A01AC Corticosteroids for local oral treatment > A01AC04 Prednisolone
- Anatomical Therapeutic Chemical (ATC) classification > A ALIMENTARY TRACT AND METABOLISM > A07 ANTIDIARRHEALS, INTESTINAL ANTIINFLAMMATORY/ANTIINFECTIVE AGENTS > A07E INTESTINAL ANTIINFLAMMATORY AGENTS > A07EA Corticosteroids acting locally > A07EA01 Prednisolone
- Anatomical Therapeutic Chemical (ATC) classification > C CARDIOVASCULAR SYSTEM > C05 VASOPROTECTIVES > C05A AGENTS FOR TREATMENT OF HEMORRHOIDS AND ANAL FISSURES FOR TOPICAL USE > C05AA Corticosteroids > C05AA04 Prednisolone
- Anatomical Therapeutic Chemical (ATC) classification > D DERMATOLOGICALS > D07 CORTICOSTEROIDS, DERMATOLOGICAL PREPARATIONS > D07A CORTICOSTEROIDS, PLAIN > D07AA Corticosteroids, weak (group I) > D07AA03 Prednisolone
- Anatomical Therapeutic Chemical (ATC) classification > D DERMATOLOGICALS > D07 CORTICOSTEROIDS, DERMATOLOGICAL PREPARATIONS > D07X CORTICOSTEROIDS, OTHER COMBINATIONS > D07XA Corticosteroids, weak, other combinations > D07XA02 Prednisolone
- Anatomical Therapeutic Chemical (ATC) classification > H SYSTEMIC HORMONAL PREPARATIONS, EXCL. SEX HORMONES AND INSULINS > H02 CORTICOSTEROIDS FOR SYSTEMIC USE > H02A CORTICOSTEROIDS FOR SYSTEMIC USE, PLAIN > H02AB Glucocorticoids > H02AB06 Prednisolone
- Anatomical Therapeutic Chemical (ATC) classification > R RESPIRATORY SYSTEM > R01 NASAL PREPARATIONS > R01A DECONGESTANTS AND OTHER NASAL PREPARATIONS FOR TOPICAL USE > R01AD Corticosteroids > R01AD02 Prednisolone
- Anatomical Therapeutic Chemical (ATC) classification > S SENSORY ORGANS > S01 OPHTHALMOLOGICALS > S01B ANTIINFLAMMATORY AGENTS > S01BA Corticosteroids, plain > S01BA04 Prednisolone
- Anatomical Therapeutic Chemical (ATC) classification > S SENSORY ORGANS > S01 OPHTHALMOLOGICALS > S01C ANTIINFLAMMATORY AGENTS AND ANTIINFECTIVES IN COMBINATION > S01CB Corticosteroids/antiinfectives/mydriatics in combination > S01CB02 Prednisolone
- Anatomical Therapeutic Chemical (ATC) classification > S SENSORY ORGANS > S02 OTOLOGICALS > S02B CORTICOSTEROIDS > S02BA Corticosteroids > S02BA03 Prednisolone
- Anatomical Therapeutic Chemical (ATC) classification > S SENSORY ORGANS > S03 OPHTHALMOLOGICAL AND OTOLOGICAL PREPARATIONS > S03B CORTICOSTEROIDS > S03BA Corticosteroids > S03BA02 Prednisolone
- Drug groups > Anti-inflammatory > DG01955  Corticosteroid > DG02068  Glucocorticoid > DG00093  Prednisolone
- Target-based classification of drugs > Nuclear receptors > Estrogen like receptors > 3-Ketosteroid receptor > NR3C1 (GR)

Comment:
- ATC code: A01AC04 A07EA01 C05AA04 D07AA03 D07XA02 H02AB06 R01AD02 S01BA04 S01CB02 S02BA03 S03BA02
- Chemical structure group: DG00093
- Product (DG00093): D00472<JP/US> D00980<JP/US> D00981<JP/US> D01239<JP> D03301<JP>

Cross-references:
- CAS: 118244-44-3
- PubChem: 7849060
- ChEBI: 32043
- LigandBox: D01998
- NIKKAJI: J510.522F
